# Microbial metabolism in diverse environments (part 14 of 14)
KEGG reference pathway map01120

## Further reactions
scyllo-Inositol <=> 2,4,6/3,5-Pentahydroxycyclohexanone. Reaction R09954: scyllo-Inositol + NADP+ <=> 2,4,6/3,5-Pentahydroxycyclohexanone + NADPH + H+ [EC 1.1.1.371, 1.1.1.-]. Catalysed by scyllo-inositol 2-dehydrogenase (NADP+) (iolW, K16044); scyllo-inositol 2-dehydrogenase (NADP+) (iolU, K22230).
Epiandrosterone <=> 5alpha-Androstane-3,17-dione. Reaction R09956: Epiandrosterone + NAD+ <=> 5alpha-Androstane-3,17-dione + NADH + H+ [EC 1.1.1.51]. Catalysed by 3(or 17)beta-hydroxysteroid dehydrogenase (K05296).
5alpha-Androstane-3,17-dione <=> Androstenedione. Reaction R01834: 5alpha-Androstane-3,17-dione + Acceptor <=> Androstenedione + Reduced acceptor [EC 1.3.99.5]. Catalysed by 3-oxo-5alpha-steroid 4-dehydrogenase (tesI, K16051).
Dehydroepiandrosterone <=> 5-Androstene-3,17-dione. Reaction R09957: Dehydroepiandrosterone + NAD+ <=> 5-Androstene-3,17-dione + NADH + H+ [EC 1.1.1.51]. Catalysed by 3(or 17)beta-hydroxysteroid dehydrogenase (K05296).
Reaction R09955: 5-Androstene-3,17-dione <=> Androstenedione [EC 5.3.3.1]. Catalysed by steroid Delta-isomerase (ksi, K01822).
Links beta-Citronellol and (R)-(+)-Citronellal. Reaction R10125: beta-Citronellol + NAD+ <=> (R)-(+)-Citronellal + NADH + H+ [EC 1.1.1.-]. Catalysed by citronellol/citronellal dehydrogenase (atuB, K13774); citronellol/citronellal dehydrogenase (atuG, K13775).
Links (-)-Citronellol and (S)-(-)-Citronellal. Reaction R10126: (-)-Citronellol + NAD+ <=> (S)-(-)-Citronellal + NADH + H+ [EC 1.1.1.-]. Catalysed by citronellol/citronellal dehydrogenase (atuB, K13774); citronellol/citronellal dehydrogenase (atuG, K13775).
3,3'-Bipyridine-2,2',5,5',6,6'-hexol <=> Blue pigment. Reaction R10131: 3,3'-Bipyridine-2,2',5,5',6,6'-hexol + NAD+ <=> Blue pigment + NADH + H+ [EC 1.1.1.328]. Catalysed by nicotine blue oxidoreductase (nboR, K19190).
3,3'-Bipyridine-2,2',5,5',6,6'-hexol <=> Blue pigment. Reaction R10132: 3,3'-Bipyridine-2,2',5,5',6,6'-hexol + NADP+ <=> Blue pigment + NADPH + H+ [EC 1.1.1.328]. Catalysed by nicotine blue oxidoreductase (nboR, K19190).
Methanesulfonic acid <=> Sulfite. Reaction R10206: Methanesulfonic acid + Reduced FMN + Oxygen <=> FMN + Sulfite + H2O + Formaldehyde [EC 1.14.14.34, 1.14.14.5]. Catalysed by FMN reductase (ssuE, msuE, K00299); alkanesulfonate monooxygenase (ssuD, msuD, K04091).
Furfural <=> 2-Furoate. Reaction R10212: Furfural + H2O + Oxygen <=> 2-Furoate + Hydrogen peroxide. Catalysed by 5-(hydroxymethyl)furfural/furfural oxidase (hmfH, K16873).
2-Furoate <=> 2-Furoyl-CoA. Reaction R02986: ATP + 2-Furoate + CoA <=> AMP + Diphosphate + 2-Furoyl-CoA [EC 6.2.1.31]. Catalysed by 2-furoate---CoA ligase (hmfD, K16876).
2-Furoyl-CoA <=> S-(5-Hydroxy-2-furoyl)-CoA. Reaction R02987: 2-Furoyl-CoA + Acceptor + H2O <=> S-(5-Hydroxy-2-furoyl)-CoA + Reduced acceptor [EC 1.3.99.8]. Catalysed by 2-furoyl-CoA dehydrogenase large subunit (hmfA, K16877); 2-furoyl-CoA dehydrogenase FAD binding subunit (hmfB, K16878); 2-furoyl-CoA dehydrogenase 2Fe-2S iron sulfur subunit (hmfC, K16879).
Links S-(5-Hydroxy-2-furoyl)-CoA and 2-Oxoglutaryl-CoA. Reaction R10211: S-(5-Hydroxy-2-furoyl)-CoA + H2O <=> 2-Oxoglutaryl-CoA [EC 3.1.1.-].
2-Oxoglutaryl-CoA <=> 2-Oxoglutarate. Reaction R10210: 2-Oxoglutaryl-CoA + H2O <=> 2-Oxoglutarate + CoA. Catalysed by 2-oxoglutaroyl-CoA hydrolase (hmfE, K16880).
Links Furfural and Furfuryl alcohol. Reaction R10217: Furfural + NADH + H+ <=> Furfuryl alcohol + NAD+ [EC 1.1.1.-].
Links 5-Hydroxymethyl-2-furaldehyde and 5-Hydroxymethylfurfuryl alcohol. Reaction R10218: 5-Hydroxymethyl-2-furaldehyde + NADH + H+ <=> 5-Hydroxymethylfurfuryl alcohol + NAD+ [EC 1.1.1.-].
Geraniol <=> Geranial. Reaction R10308: Geraniol + NAD+ <=> Geranial + NADH + H+ [EC 1.1.1.347]. Catalysed by geraniol dehydrogenase (NAD+) (geoA, K19653).
2-Amino-2-deoxy-D-gluconate <=> D-Glucosaminate-6-phosphate. Reaction R10407: 2-Amino-2-deoxy-D-gluconate + Protein N(pi)-phospho-L-histidine <=> D-Glucosaminate-6-phosphate + Protein histidine [EC 2.7.1.203]. Catalysed by D-glucosaminate PTS system EIIA component (dgaA, K17464); D-glucosaminate PTS system EIIB component (dgaB, K17465); D-glucosaminate PTS system EIIC component (dgaC, K17466); D-glucosaminate PTS system EIID component (dgaD, K17467).
D-Glucosaminate-6-phosphate <=> 2-Dehydro-3-deoxy-6-phospho-D-gluconate. Reaction R10408: D-Glucosaminate-6-phosphate <=> 2-Dehydro-3-deoxy-6-phospho-D-gluconate + Ammonia [EC 4.3.1.29]. Catalysed by D-glucosaminate-6-phosphate ammonia-lyase (dgaE, K17468).
L-Rhamnose <=> L-Rhamnono-1,4-lactone. Reaction R10788: L-Rhamnose + NADP+ <=> L-Rhamnono-1,4-lactone + NADPH + H+ [EC 1.1.1.377, 1.1.1.378]. Catalysed by L-rhamnose 1-dehydrogenase (LRA1, K18337).
5-Hydroxymethyl-2-furaldehyde <=> 2,5-Furandicarboxylate. Reaction R10858: 5-Hydroxymethyl-2-furaldehyde + 3 Oxygen + 2 H2O <=> 2,5-Furandicarboxylate + 3 Hydrogen peroxide [EC 1.1.3.47]. Catalysed by 5-(hydroxymethyl)furfural/furfural oxidase (hmfH, K16873).
2,5-Furandicarboxylate <=> 2-Furoate. Reaction R10213: 2,5-Furandicarboxylate <=> 2-Furoate + CO2. Catalysed by 2,5-furandicarboxylate decarboxylase 1 (hmfF, K16874); 2,5-furandicarboxylate decarboxylase 2 (hmfG, K16875).
3,6-Anhydro-alpha-L-galactopyranose <=> 3,6-Anhydro-L-galactonate. Reaction R10861: 3,6-Anhydro-alpha-L-galactopyranose + NAD+ + H2O <=> 3,6-Anhydro-L-galactonate + NADH + H+ [EC 1.2.1.92]. Catalysed by 3,6-anhydro-alpha-L-galactose dehydrogenase (ahgd, K20548).
Reaction R10900: 3,6-Anhydro-L-galactonate <=> 2-Dehydro-3-deoxy-L-galactonate [EC 5.5.1.25]. Catalysed by 3,6-anhydro-L-galactonate cycloisomerase (aci, K20549).
3,6-Anhydro-alpha-L-galactopyranose <=> 3,6-Anhydro-L-galactonate. Reaction R10862: 3,6-Anhydro-alpha-L-galactopyranose + NADP+ + H2O <=> 3,6-Anhydro-L-galactonate + NADPH + H+ [EC 1.2.1.92]. Catalysed by 3,6-anhydro-alpha-L-galactose dehydrogenase (ahgd, K20548).
6-Aminohexanoate cyclic oligomer <=> [N-(6-Aminohexanoyl)]n. Reaction R10978: 6-Aminohexanoate cyclic oligomer + H2O <=> [N-(6-Aminohexanoyl)]n [EC 3.5.1.117]. Catalysed by 6-aminohexanoate-oligomer endohydrolase (nylC, K19963).
Reaction R10979: [N-(6-Aminohexanoyl)]n <=> N-(6-Aminohexanoyl)-6-aminohexanoate [EC 3.5.1.117, 3.5.1.46]. Catalysed by 6-aminohexanoate-oligomer exohydrolase (nylB, K01453); 6-aminohexanoate-oligomer endohydrolase (nylC, K19963).
L-Rhamnose <=> L-Rhamnono-1,4-lactone. Reaction R10995: L-Rhamnose + NAD+ <=> L-Rhamnono-1,4-lactone + NADH + H+ [EC 1.1.1.378]. Catalysed by L-rhamnose 1-dehydrogenase (LRA1, K18337).
2,4-Dimethylphenol <=> 4-Hydroxy-3-methylbenzaldehyde. Reaction R11194: 2,4-Dimethylphenol + 4 Oxidized azurin + H2O <=> 4-Hydroxy-3-methylbenzaldehyde + 4 Reduced azurin + 4 H+ [EC 1.17.9.1]. Catalysed by 4-cresol dehydrogenase (hydroxylating) flavoprotein subunit (pchF, K05797); 4-cresol dehydrogenase (hydroxylating) cytochrome subunit (pchC, K20200).
4-Hydroxy-3-methylbenzaldehyde <=> 4-Hydroxy-3-methylbenzoate. Reaction R11195: 4-Hydroxy-3-methylbenzaldehyde + NADP+ + H2O <=> 4-Hydroxy-3-methylbenzoate + NADPH + H+ [EC 1.2.1.96]. Catalysed by 4-hydroxybenzaldehyde dehydrogenase (NADP+) (pchA, K20199).
Reaction R11196: 4-Hydroxy-3-methylbenzoate <=> 4-Hydroxyisophthalate.
4-Hydroxyisophthalate <=> 3,4-Dihydroxybenzoate. Reaction R11197: 4-Hydroxyisophthalate + Oxygen + NADH + H+ <=> 3,4-Dihydroxybenzoate + H2O + NAD+ + CO2 [EC 1.14.13.-]. Catalysed by 4-hydroxyisophthalate hydroxylase (hipH, K20218).
4-Hydroxyisophthalate <=> 3,4-Dihydroxybenzoate. Reaction R11198: 4-Hydroxyisophthalate + Oxygen + NADPH + H+ <=> 3,4-Dihydroxybenzoate + H2O + NADP+ + CO2 [EC 1.14.13.-]. Catalysed by 4-hydroxyisophthalate hydroxylase (hipH, K20218).
2,6-Dihydroxybenzoate <=> Resorcinol. Reaction R11353: 2,6-Dihydroxybenzoate <=> Resorcinol + CO2 [EC 4.1.1.103]. Catalysed by gamma-resorcylate decarboxylase (graF, K20941).
Resorcinol <=> Benzene-1,2,4-triol. Reaction R05249: Resorcinol + Oxygen + NADPH + H+ <=> Benzene-1,2,4-triol + NADP+ + H2O [EC 1.14.13.219]. Catalysed by resorcinol 4-hydroxylase (NADPH) (K20943).
Resorcinol <=> Benzene-1,2,4-triol. Reaction R11347: Resorcinol + NADH + H+ + Oxygen <=> Benzene-1,2,4-triol + NAD+ + H2O [EC 1.14.13.220]. Catalysed by resorcinol 4-hydroxylase (NADH) (tsdB, K20944).
Resorcinol <=> Benzene-1,2,4-triol. Reaction R11348: Resorcinol + FADH2 + Oxygen <=> Benzene-1,2,4-triol + FAD + H2O [EC 1.14.14.27]. Catalysed by resorcinol 4-hydroxylase (FADH2) (graA, K20942); resorcinol 4-hydroxylase (FADH2) reductase component (graD, K29134).
Butane <=> 1-Butanol. Reaction R11448: Butane + NADH + H+ + Oxygen <=> 1-Butanol + NAD+ + H2O [EC 1.14.13.230]. Catalysed by butane monooxygenase alpha subunit (bmoX, K21317); butane monooxygenase beta subunit (bmoY, K21318); butane monooxygenase gamma subunit (bmoZ, K21319); butane monooxygenase reductase (bmoC, K21320); butane monooxygenase regulatory protein (bmoB, K21321); butane monooxygenase hypothetical assembly protein (bmoD, K21322).
Poly(ethylene terephthalate) <=> 4-(2-Hydroxyethoxycarbonyl)benzoate. Reaction R11540: Poly(ethylene terephthalate)(n) + H2O <=> Poly(ethylene terephthalate)(n-1) + 4-(2-Hydroxyethoxycarbonyl)benzoate [EC 3.1.1.101]. Catalysed by poly(ethylene terephthalate) hydrolase (K21104).
4-(2-Hydroxyethoxycarbonyl)benzoate <=> Terephthalate. Reaction R11541: 4-(2-Hydroxyethoxycarbonyl)benzoate + H2O <=> Terephthalate + Ethylene glycol [EC 3.1.1.102]. Catalysed by mono(ethylene terephthalate) hydrolase (K21105).
Oxamate <=> Ammonia + Oxalate. Reaction R11617: Oxamate + H2O <=> Oxalate + Ammonia [EC 3.5.1.126]. Catalysed by oxamate amidohydrolase (hpxW, K22602).
o-Methoxyphenol <=> Catechol. Reaction R12301: o-Methoxyphenol + [Reduced NADPH---hemoprotein reductase] + Oxygen <=> Catechol + [Oxidized NADPH---hemoprotein reductase] + Formaldehyde + H2O [EC 1.14.14.-]. Catalysed by aromatic O-demethylase, cytochrome P450 subunit (gcoA, K23526); aromatic O-demethylase, reductase subunit (gcoB, K23527).
(2R)-2-Hydroxy-4-(methylsulfanyl)butanoate <=> (2R)-4-(Dimethylsulfaniumyl)-2-hydroxybutanoate. Reaction R12666: S-Adenosyl-L-methionine + (2R)-2-Hydroxy-4-(methylsulfanyl)butanoate <=> S-Adenosyl-L-homocysteine + (2R)-4-(Dimethylsulfaniumyl)-2-hydroxybutanoate [EC 2.1.1.373]. Catalysed by 2-hydroxy-4-(methylsulfanyl)butanoate S-methyltransferase (dsyB, K24666); MTHB methyltransferase / DMSHB decarboxylase (dsyGD, K28065).
Reaction R13447: (2R)-4-(Dimethylsulfaniumyl)-2-hydroxybutanoate <=> S,S-Dimethyl-beta-propiothetin. Catalysed by MTHB methyltransferase / DMSHB decarboxylase (dsyGD, K28065); DMSHB decarboxylase (DSYE, K28066).
(-)-Camphor <=> (-)-3-exo-Hydroxycamphor. Reaction R13092: (-)-Camphor + Reduced putidaredoxin + Oxygen <=> (-)-3-exo-Hydroxycamphor + Oxidized putidaredoxin + H2O [EC 1.14.15.1]. Catalysed by camphor 5-monooxygenase (camC, CYP101A1, K21569); putidaredoxin---NAD+ reductase (camA, K21570); putidaredoxin (camB, K26398).
(-)-3-exo-Hydroxycamphor <=> (-)-Bornane-2,5-dione. Reaction R13093: (-)-3-exo-Hydroxycamphor + NAD+ <=> (-)-Bornane-2,5-dione + NADH + H+ [EC 1.1.1.327]. Catalysed by 5-exo-hydroxycamphor dehydrogenase (camD, K19649).
(-)-Bornane-2,5-dione <=> (-)-5-Oxo-1,2-campholide. Reaction R12149: (-)-Bornane-2,5-dione + Reduced FMN + Oxygen <=> (-)-5-Oxo-1,2-campholide + FMN + H2O [EC 1.14.14.155]. Catalysed by 3,6-diketocamphane 1,6-monooxygenase (camE36, K23020).
Reaction R13091: (-)-5-Oxo-1,2-campholide <=> [(1R)-2,2,3-Trimethyl-5-oxocyclopent-3-enyl]acetate. Non-enzymatic.
beta-L-Fucopyranose <=> L-Fucono-1,5-lactone. Reaction R13105: beta-L-Fucopyranose + NADP+ <=> L-Fucono-1,5-lactone + NADPH + H+ [EC 1.1.1.435]. Catalysed by L-fucose dehydrogenase (K18333).
cis-4-Hydroxycyclohexane-1-carboxylate <=> 4-Oxocyclohexanecarboxylate. Reaction R13283: cis-4-Hydroxycyclohexane-1-carboxylate + NAD+ <=> 4-Oxocyclohexanecarboxylate + NADH + H+ [EC 1.1.1.438]. Catalysed by cis-4-hydroxycyclohexanecarboxylate dehydrogenase (chcB2, K27499).
4-Oxocyclohexanecarboxylate <=> 4-Oxocyclohex-2-ene-1-carboxylate. Reaction R13285: 4-Oxocyclohexanecarboxylate + Oxygen <=> 4-Oxocyclohex-2-ene-1-carboxylate + Hydrogen peroxide [EC 1.17.3.5]. Catalysed by 4-oxocyclohexanecarboxylate 2-dehydrogenase (chcC1, K27500).
Reaction R13325: 4-Oxocyclohex-2-ene-1-carboxylate <=> 4-Oxocyclohex-2,5-dienecarboxylate. Catalysed by 4-oxocyclohex-2-ene-1-carboxylate desaturase (chcC2, K27674).
2-Aminoethylphosphonate <=> Phosphonoacetaldehyde. Reaction R13389: 2-Aminoethylphosphonate + Oxygen + H2O <=> Phosphonoacetaldehyde + Ammonia + Hydrogen peroxide [EC 1.5.3.27]. Catalysed by 2-(methylaminoethyl)phosphonate oxidase (pbfD, K27877).
Links (2R)-2-Hydroxy-4-(methylsulfanyl)butanoate and 4-Methylthio-2-oxobutanoic acid. Reaction R13446: (2R)-2-Hydroxy-4-(methylsulfanyl)butanoate + NADP+ <=> 4-Methylthio-2-oxobutanoic acid + NADPH + H+ [EC 1.1.1.-].
Reaction R13451: 3-Dimethylsulfoniopropionaldehyde <=> S,S-Dimethyl-beta-propiothetin.
D-erythro-3-Hydroxyaspartate <=> Iminoaspartate. Reaction R13464: D-erythro-3-Hydroxyaspartate <=> Iminoaspartate + H2O [EC 4.2.1.184]. Catalysed by (3S)-3-hydroxy-D-aspartate dehydratase (bhcB, K28180).
Links 24-Hydroxy-3-oxocholest-4-en-26-oyl-CoA and 3,24-Dioxocholest-4-en-26-oyl-CoA. Reaction R13466: 24-Hydroxy-3-oxocholest-4-en-26-oyl-CoA + NAD+ <=> 3,24-Dioxocholest-4-en-26-oyl-CoA + NADH + H+ [EC 1.1.1.-].
3,24-Dioxocholest-4-en-26-oyl-CoA <=> 3-Oxochol-4-en-24-oyl-CoA. Reaction R13467: 3,24-Dioxocholest-4-en-26-oyl-CoA + CoA <=> 3-Oxochol-4-en-24-oyl-CoA + Propanoyl-CoA [EC 2.3.1.16]. Catalysed by acetyl-CoA acyltransferase (fadA, fadI, K00632).
3-Oxochol-4-en-24-oyl-CoA <=> 3-Oxochol-4,22-dien-24-oyl-CoA. Reaction R13468: 3-Oxochol-4-en-24-oyl-CoA + Acceptor <=> 3-Oxochol-4,22-dien-24-oyl-CoA + Reduced acceptor [EC 1.3.99.-]. Catalysed by 3-oxochol-4-en-24-oyl-CoA dehydrogenase (fadE34, K22820).
(22S)-Hydroxy-3-oxochol-4-en-24-oyl-CoA <=> 3,22-Dioxochol-4-en-24-oyl-CoA. Reaction R13470: (22S)-Hydroxy-3-oxochol-4-en-24-oyl-CoA + NAD+ <=> 3,22-Dioxochol-4-en-24-oyl-CoA + NADH + H+ [EC 1.1.1.-]. Catalysed by (22S)-hydroxy-3-oxochol-4-en-24-oyl-CoA dehydrogenase (chsB1, hsd4A, K28219).
3,22-Dioxochol-4-en-24-oyl-CoA <=> 3-Oxopregnene-20-carboxyl-CoA. Reaction R13471: 3,22-Dioxochol-4-en-24-oyl-CoA + CoA <=> 3-Oxopregnene-20-carboxyl-CoA + Acetyl-CoA [EC 2.3.1.16]. Catalysed by acetyl-CoA acyltransferase (fadA, fadI, K00632).
3-Oxo-4,17-pregnadiene-20-carboxyl-CoA <=> 17-Hydroxy-3-oxo-4-pregnene-20-carboxyl-CoA. Reaction R13473: 3-Oxo-4,17-pregnadiene-20-carboxyl-CoA + H2O <=> 17-Hydroxy-3-oxo-4-pregnene-20-carboxyl-CoA [EC 4.2.1.-]. Catalysed by 3-oxo-4,17-pregnadiene-20-carboxyl-CoA hydratase alpha subunit (chsH2, K25621); 3-oxo-4,17-pregnadiene-20-carboxyl-CoA hydratase beta subunit (chsH1, K25622).
17-Hydroxy-3-oxo-4-pregnene-20-carboxyl-CoA <=> Androstenedione. Reaction R13474: 17-Hydroxy-3-oxo-4-pregnene-20-carboxyl-CoA <=> Androstenedione + Propanoyl-CoA [EC 4.1.3.-]. Catalysed by 17-hydroxy-3-oxo-4-pregnene-20-carboxyl-CoA lyase (ltp2, K25623).
(2E)-3-[(3aS,4S,5R,7aS)-5-Hydroxy-7a-methyl-1-oxooctahydro-1H-inden-4-yl]prop-2-enoyl-CoA <=> 3-[(3aS,4S,5R,7aS)-5-Hydroxy-7a-methyl-1-oxooctahydro-1H-inden-4-yl]-3-hydroxypropanoyl-CoA. Reaction R13477: (2E)-3-[(3aS,4S,5R,7aS)-5-Hydroxy-7a-methyl-1-oxooctahydro-1H-inden-4-yl]prop-2-enoyl-CoA + H2O <=> 3-[(3aS,4S,5R,7aS)-5-Hydroxy-7a-methyl-1-oxooctahydro-1H-inden-4-yl]-3-hydroxypropanoyl-CoA [EC 4.2.1.-]. Catalysed by enoyl-CoA hydratase (scdD, K28224).
3-[(3aS,4S,5R,7aS)-5-Hydroxy-7a-methyl-1-oxooctahydro-1H-inden-4-yl]-3-oxopropanoyl-CoA <=> (3aS,4S,5R,7aS)-5-Hydroxy-7a-methyl-1-oxooctahydro-1H-indene-4-carboxyl-CoA + Acetyl-CoA. Reaction R13479: 3-[(3aS,4S,5R,7aS)-5-Hydroxy-7a-methyl-1-oxooctahydro-1H-inden-4-yl]-3-oxopropanoyl-CoA + CoA <=> (3aS,4S,5R,7aS)-5-Hydroxy-7a-methyl-1-oxooctahydro-1H-indene-4-carboxyl-CoA + Acetyl-CoA [EC 2.3.1.16]. Catalysed by acetyl-CoA acyltransferase (fadA, fadI, K00632).
Reaction R13480: (3aS,4S,5R,7aS)-5-Hydroxy-7a-methyl-1-oxooctahydro-1H-indene-4-carboxyl-CoA <=> (7aS)-7a-Methyl-1,5-dioxo-2,3,5,6,7,7a-hexahydro-1H-indene-4-carboxyl-CoA. Catalysed by hydroxylacyl dehydrogenase (scdG, IpdF, K28220); acyl-CoA dehydrogenase (scdK, ipdC, K28226).
(3R)-2-(2-carboxyethyl)-3-methyl-6-oxocyclohex-1-ene-1-carboxyl-CoA <=> 9-Carboxy-6-methyl-3,7-dioxononanoyl-CoA. Reaction R13482: (3R)-2-(2-carboxyethyl)-3-methyl-6-oxocyclohex-1-ene-1-carboxyl-CoA + H2O <=> 9-Carboxy-6-methyl-3,7-dioxononanoyl-CoA [EC 4.1.-.-]. Catalysed by COCHEA-CoA hydrolase alpha subunit (scdL1, ipdA, K28228); COCHEA-CoA hydrolase beta subunit (scdL2, ipdB, K28229).
9-Carboxy-6-methyl-3,7-dioxononanoyl-CoA <=> 7-Carboxy-4-methyl-5-oxoheptanoyl-CoA. Reaction R13483: 9-Carboxy-6-methyl-3,7-dioxononanoyl-CoA + CoA <=> 7-Carboxy-4-methyl-5-oxoheptanoyl-CoA + Acetyl-CoA [EC 2.3.1.16]. Catalysed by acetyl-CoA acyltransferase (fadA, fadI, K00632).
Links 5-Carboxy-2-methyl-3-oxopentanoyl-CoA and Propanoyl-CoA. Reaction R13488: 5-Carboxy-2-methyl-3-oxopentanoyl-CoA <=> Propanoyl-CoA + Succinyl-CoA.
4-Nitrobenzoate <=> 4-Hydroxylaminobenzoate. Reaction R13557: 4-Nitrobenzoate + 2 NADPH + 2 H+ <=> 4-Hydroxylaminobenzoate + 2 NADP+ + H2O [EC 1.7.1.-]. Catalysed by 4-nitrobenzoate reductase (phnA, K28519).
4-Hydroxylaminobenzoate <=> 3,4-Dihydroxybenzoate. Reaction R13558: 4-Hydroxylaminobenzoate + H2O <=> 3,4-Dihydroxybenzoate + Ammonia [EC 4.3.3.-]. Catalysed by 4-hydroxylaminobenzoate lyase (phnB, K28520).
Guanylurea <=> Guanidine. Reaction R13625: Guanylurea + H2O <=> Guanidine + Ammonia + CO2 [EC 3.5.1.139]. Catalysed by guanylurea hydrolase (guuH, K28690).
Guanidine <=> Carboxyguanidine. Reaction R13626: ATP + Guanidine + HCO3- <=> ADP + Orthophosphate + Carboxyguanidine [EC 6.3.4.26]. Catalysed by urea/guanidine carboxylase (uca, K01941).
Carboxyguanidine <=> Urea-1-carboxylate. Reaction R13628: Carboxyguanidine + H2O <=> Urea-1-carboxylate + Ammonia [EC 3.5.1.140]. Catalysed by carboxyguanidine deiminase (cgdA, K28692); carboxyguanidine deiminase (cgdB, K28693).
Triuret <=> 1-Carboxybiuret. Reaction R13636: Triuret + H2O <=> 1-Carboxybiuret + Ammonia [EC 3.5.2.-]. Catalysed by triuret hydrolase (trtA, K28691).
Reaction R02518: Homogentisate + Oxygen + NADPH <=> Gentisate aldehyde + CO2 + NADP+ + H+ + H2O [EC 4.1.1.-].
Reaction R05346: Parathion + 3 Reduced acceptor <=> Aminoparathion + 3 Acceptor + 2 H2O.
Reaction R05485: Aminoparathion + H2O <=> Diethylthiophosphoric acid + 4-Hydroxyaniline.
Reaction R07690: 3-[6-(Carboxymethylene)cyclohexa-2,4-dien-1-ylidene]-2-oxopropanate <=> 1,2-Dihydrophthalic acid.
Reaction R07695: 2,3-Dihydroxynaphthalene <=> Salicylate.
Reaction R07803: 3-Isochromanone <=> Catechol.
Reaction R09147: Trichloroethene <=> TCE epoxide [EC 1.14.-.-].
Reaction R09919: Delta4-Dafachronic acid <=> Androstenedione.
Reaction R11898: 2-Hydroxyethyl-CoM <=> Acetyl-CoA.
Reaction R11900: 2-Chloro-2-hydroxyethyl-CoM <=> Acetyl-CoA.
Reaction R13144: L-Fucose <=> beta-L-Fucopyranose. Non-enzymatic.
Reaction R13326: 4-Oxocyclohex-2,5-dienecarboxylate <=> 4-Hydroxybenzoate. Non-enzymatic.
Reaction R13487: 7-Carboxy-4-methyl-3,5-dioxoheptanoyl-CoA + CoA <=> 5-Carboxy-2-methyl-3-oxopentanoyl-CoA + Acetyl-CoA.
Reaction R13645: L-Fucose <=> alpha-L-Fucopyranose. Non-enzymatic.

## Other orthologs on the map
methyl coenzyme M reductase system, component A2 (K00400)
alpha-methylacyl-CoA racemase (AMACR, mcr, K01796) [EC 5.1.99.4]
4-deoxy-L-threo-5-hexosulose-uronate ketol-isomerase (kduI, K01815) [EC 5.3.1.17]
L-fucose mutarotase (fucU, FUOM, K02431) [EC 5.1.3.29]
methyl-coenzyme M reductase subunit C (mcrC, K03421)
methyl-coenzyme M reductase subunit D (mcrD, K03422)
trimethylamine-N-oxide reductase (cytochrome c), cytochrome c-type subunit TorC (torC, K03532)
TorA specific chaperone (torD, K03533)
ferredoxin, 2Fe-2S (fdx, K04755)
trimethylamine-N-oxide reductase (cytochrome c), cytochrome c-type subunit TorY (torY, K07821)
dihydrolipoamide dehydrogenase-binding protein of pyruvate dehydrogenase complex (PDHX, K13997)
effector protein LidA (lidA, K15481)
regulatory peptide CiaX (ciaX, K15860)
(2Z,6Z)-farnesyl diphosphate synthase (ZFPS, K15887) [EC 2.5.1.92]
prenylcysteine alpha-carboxyl methylesterase (PCME, K15889) [EC 3.1.1.-]
mxaJ protein (mxaJ, K16254)
cytochrome c-L (mxaG, K16255)
mxaA protein (mxaA, K16256)
mxaC protein (mxaC, K16257)
mxaK protein (mxaK, K16258)
mxaL protein (mxaL, K16259)
mxaD protein (mxaD, K16260)
dimethylsulfone monooxygenase (sfnG, K17228) [EC 1.14.14.35]
feruloyl-CoA hydratase/lyase (ferB, K18383) [EC 4.1.2.61]
pyruvate dehydrogenase (NADP+) (PNO, K21682) [EC 1.2.1.51]
3-oxo-4-pregnene-20-carboxyl-CoA dehydrogenase alpha subunit (fadE28, K22821) [EC 1.3.99.-]
3-oxo-4-pregnene-20-carboxyl-CoA dehydrogenase beta subunit (fadE29, K22822) [EC 1.3.99.-]
glucose 1-dehydrogenase (gdh, K22969) [EC 1.1.1.47]
methylenetetrahydrofolate reductase (NADH) small subunit (metV, K25007)
ion-translocating oxidoreductase complex subunit C (rnfC2, K25008) [EC 7.-.-.-]
unsaturated pyranuronate lyase (kdgF, K26933) [EC 4.2.99.25]
cyclohexane-1-carboxylate 4-trans-hydroxylase (chcAa, K27672) [EC 1.14.15.40]
trans-4-hydroxycyclohexanecarboxylate dehydrogenase (chcB1, K27673) [EC 1.1.1.226]
3-oxoadipate:acetyl-CoA acetyltransferase (K27848) [EC 2.3.1.318]
iminosuccinate reductase (bhcD, K28178) [EC 1.4.1.29]
3-oxochol-4,22-dien-24-oyl-CoA hydratase (S-form) (chsH3, K28218) [EC 4.2.1.-]
5OH-HIP-CoA dehydrogenase (scdC1, fadE33, K28221) [EC 1.3.99.-]
5OH-HIP-CoA dehydrogenase (scdC2, fadE30, K28222) [EC 1.3.99.-]
3-hydroxyl acyl-CoA dehydrogenase (scdE, K28225) [EC 1.1.-.-]
HIEC-CoA hydrolase (scdY, echA20, K28227) [EC 4.1.-.-]
acyl-CoA dehydrogenase (scdM1, fadE31, K28230) [EC 1.3.99.-]
acyl-CoA dehydrogenase (scdM2, fadE32, K28231) [EC 1.3.99.-]
enoyl-CoA hydratase (scdN, K28232) [EC 4.2.1.-]
L-fucose mutarotase (K29028) [EC 5.1.3.29]
benzylsuccinate synthase beta subunit (bssB, K29040) [EC 4.1.99.11]
benzylsuccinate synthase gamma subunit (bssC, K29041) [EC 4.1.99.11]
4-nitrophenol 2-monooxygenase, reductase component (nphA2, K29136) [EC 1.5.1.36]
FMN reductase (NADH) (fred, K29157) [EC 1.5.1.42]

## Other compounds on the map
Methanofuran (C00862)
5,6,7,8-Tetrahydromethanopterin (C01217)
trans-4-Hydroxycyclohexanecarboxylate (C04404)
4-Hydroxy-3-methoxyphenyl-beta-hydroxypropanoyl-CoA (C07303)
3-Isochromanone (C07728)
alpha-L-Fucopyranose (C20835)
4-Deoxy-L-threo-hex-4-enopyranuronate (C22712)
(2E)-7-Carboxy-4-methyl-5-oxohept-2-enoyl-CoA (C23023)
7-Carboxy-3-hydroxy-4-methyl-5-oxoheptanoyl-CoA (C23024)
7-Carboxy-4-methyl-3,5-dioxoheptanoyl-CoA (C23025)

## Modules
Coenzyme M biosynthesis (M00358)
Methanogenesis, methanol => methane (M00356)
Methanogenesis, acetate => methane (M00357)
Formaldehyde assimilation, serine pathway (M00346)
Non-phosphorylative Entner-Doudoroff pathway, gluconate/galactonate => glycerate (M00309)
Formaldehyde assimilation, xylulose monophosphate pathway (M00344)
Ectoine biosynthesis, aspartate => ectoine (M00033)
Formaldehyde assimilation, ribulose monophosphate pathway (M00345)
Dicarboxylate-hydroxybutyrate cycle (M00374)
Pentose phosphate pathway (Pentose phosphate cycle) (M00004)
Pentose phosphate pathway, oxidative phase, glucose-6P => ribulose-5P (M00006)
Toluene degradation, anaerobic, toluene => benzoyl-CoA (M00418)
Hydroxypropionate-hydroxybutylate cycle (M00375)
Reductive acetyl-CoA pathway (Wood-Ljungdahl pathway) (M00377)
Pentose phosphate pathway, non-oxidative phase, fructose-6P => ribose-5P (M00007)
Entner-Doudoroff pathway, glucose-6P => glyceraldehyde-3P + pyruvate (M00008)
Ethylmalonyl pathway (M00373)
F420 biosynthesis, archaea (M00378)
3-Hydroxypropionate bi-cycle (M00376)
C4-dicarboxylic acid cycle, phosphoenolpyruvate carboxykinase type (M00170)
C4-dicarboxylic acid cycle, NAD - malic enzyme type (M00171)
C4-dicarboxylic acid cycle, NADP - malic enzyme type (M00172)
Methylaspartate cycle (M00740)
Reductive citrate cycle (Arnon-Buchanan cycle) (M00173)
Assimilatory sulfate reduction, sulfate => H2S (M00176)
Nitrification, ammonia => nitrite (M00528)
Denitrification, nitrate => nitrogen (M00529)
Homoprotocatechuate degradation, homoprotocatechuate => 2-oxohept-3-enedioate (M00533)
Naphthalene degradation, naphthalene => salicylate (M00534)
Cumate degradation, p-cumate => 2-oxopent-4-enoate + 2-methylpropanoate (M00539)
Benzoate degradation, cyclohexanecarboxylic acid =>pimeloyl-CoA (M00540)
Benzoyl-CoA degradation, benzoyl-CoA => 3-hydroxypimeloyl-CoA (M00541)
Biphenyl degradation, biphenyl => 2-oxopent-4-enoate + benzoate (M00543)
Carbazole degradation, carbazole => 2-oxopent-4-enoate + anthranilate (M00544)
Trans-cinnamate degradation, trans-cinnamate => acetyl-CoA (M00545)
Benzene/toluene degradation, benzene => catechol / toluene => 3-methylcatechol (M00547)
Benzene degradation, benzene => catechol (M00548)
Ascorbate degradation, ascorbate => D-xylulose-5P (M00550)
Incomplete reductive citrate cycle, acetyl-CoA => oxoglutarate (M00620)
Galacturonate degradation, fungi, galacturonate => glycerol (M00630)
Cymene degradation, p-cymene => p-cumate (M00419)
Acetyl-CoA pathway, CO2 => acetyl-CoA (M00422)
Assimilatory nitrate reduction, nitrate => ammonia (M00531)
Toluene degradation, toluene => benzoate (M00538)
Methanogenesis, methylamine/dimethylamine/trimethylamine => methane (M00563)
Dissimilatory nitrate reduction, nitrate => ammonia (M00530)
Benzoate degradation, benzoate => catechol / methylbenzoate => methylcatechol (M00551)
Sulfur oxidation, SOX system, thiosulfate => sulfate (M00595)
2-Oxocarboxylic acid chain extension, 2-oxoglutarate => 2-oxoadipate => 2-oxopimelate => 2-oxosuberate (M00608)
Xylene degradation, xylene => methylbenzoate (M00537)
Nicotinate degradation, nicotinate => fumarate (M00622)
Terephthalate degradation, terephthalate => 3,4-dihydroxybenzoate (M00624)
Anthranilate degradation, anthranilate => catechol (M00637)
Methanogenesis, CO2 => methane (M00567)
Catechol ortho-cleavage, catechol => 3-oxoadipate (M00568)
Galacturonate degradation, bacteria, galacturonate => pyruvate + glyceraldehyde-3P (M00631)
Catechol meta-cleavage, catechol => acetyl-CoA / 4-methylcatechol => propanoyl-CoA (M00569)
Phosphate acetyltransferase-acetate kinase pathway, acetyl-CoA => acetate (M00579)
Pentose phosphate pathway, archaea, fructose-6P => ribose-5P (M00580)
Methane oxidation, methanotroph, methane => formaldehyde (M00174)
Dissimilatory sulfate reduction, sulfate => H2S (M00596)
CAM (Crassulacean acid metabolism), dark (M00168)
Semi-phosphorylative Entner-Doudoroff pathway, gluconate => glycerate-3P (M00308)
Phthalate degradation, phthalate => protocatechuate (M00623)
Phthalate degradation, phthalate => protocatechuate (M00636)
Salicylate degradation, salicylate => gentisate (M00638)
Reductive pentose phosphate cycle (Calvin cycle) (M00165)
CAM (Crassulacean acid metabolism), light (M00169)
Nitrogen fixation, nitrogen => ammonia (M00175)
Nicotine degradation, pyridine pathway, nicotine => 2,6-dihydroxypyridine/succinate semialdehyde (M00810)
Complete nitrification, comammox, ammonia => nitrite => nitrate (M00804)
Nicotine degradation, pyrrolidine pathway, nicotine => succinate semialdehyde (M00811)
Coenzyme F430 biosynthesis, sirohydrochlorin => coenzyme F430 (M00836)
Phenylacetate degradation, phenylaxetate => acetyl-CoA/succinyl-CoA (M00878)
Lysine degradation, bacteria, L-lysine => succinate (M00956)
Lysine degradation, bacteria, L-lysine => glutarate => succinate/acetyl-CoA (M00957)
Lysine degradation, bacteria, L-lysine => D-lysine => succinate (M00960)
Anammox, nitrite + ammonia => nitrogen (M00973)
Caffeine degradation, caffeine => xanthine (M00915)
Ectoine degradation, ectoine => aspartate (M00919)
Sulfur oxidation, tetrathionate intermediate (S4I) pathway, thiosulfate => sulfur + sulfate + thiosulfate (M00984)
Dimethylsulfoniopropionate (DMSP) degradation, demethylation pathway, DMSP => methanethiol (M00990)
Dimethylsulfoniopropionate (DMSP) degradation, cleavage pathway, DMSP => propionyl-CoA (M00993)
Dimethylsulfoniopropionate (DMSP) degradation, cleavage pathway, DMSP => acetyl-CoA (M00991)
Dimethylsulfoniopropionate (DMSP) degradation, cleavage pathway, DMSP => acrylate => acetyl-CoA (M00992)
Sulfide oxidation, sulfide => sulfur (M00985)
Methylcitrate cycle (M00982)
Sulfur reduction, sulfur => sulfide (M00986)

## Related pathways
Glycolysis / Gluconeogenesis (map00010)
Citrate cycle (TCA cycle) (map00020)
Pentose phosphate pathway (map00030)
Pentose and glucuronate interconversions (map00040)
Fructose and mannose metabolism (map00051)
Ascorbate and aldarate metabolism (map00053)
Purine metabolism (map00230)
Caffeine metabolism (map00232)
Glycine, serine and threonine metabolism (map00260)
Lysine biosynthesis (map00300)
Lysine degradation (map00310)
Tyrosine metabolism (map00350)
Phenylalanine metabolism (map00360)
Chlorocyclohexane and chlorobenzene degradation (map00361)
Benzoate degradation (map00362)
Bisphenol degradation (map00363)
Fluorobenzoate degradation (map00364)
Furfural degradation (map00365)
Phosphonate and phosphinate metabolism (map00440)
Inositol phosphate metabolism (map00562)
Pyruvate metabolism (map00620)
Dioxin degradation (map00621)
Xylene degradation (map00622)
Toluene degradation (map00623)
Polycyclic aromatic hydrocarbon degradation (map00624)
Chloroalkane and chloroalkene degradation (map00625)
Naphthalene degradation (map00626)
Aminobenzoate degradation (map00627)
Glyoxylate and dicarboxylate metabolism (map00630)
Nitrotoluene degradation (map00633)
Ethylbenzene degradation (map00642)
Styrene degradation (map00643)
Methane metabolism (map00680)
Carbon fixation by Calvin cycle (map00710)
Other carbon fixation pathways (map00720)
Vitamin B6 metabolism (map00750)
Nicotinate and nicotinamide metabolism (map00760)
Atrazine degradation (map00791)
Limonene degradation (map00903)
Pinene, camphor and geraniol degradation (map00907)
Nitrogen metabolism (map00910)
Sulfur metabolism (map00920)
Caprolactam degradation (map00930)
Steroid degradation (map00984)
